MNXR180525: dTDP Kinase

Reaction: dTDP (MNXM152) + ATP (MNXM3) = ADP (MNXM40333) + Deoxy-TTP (MNXM507653)
Not balanced or not checked.
EC numbers: 2.7.4.6 (nucleoside-diphosphate kinase)

The same reaction in each source database:
- ModelSEED rxn34044 (dTDP Kinase; JM_Cre_468): ATP + dTDP = ADP + Deoxy-TTP
- ModelSEED rxn34045 (dTDP Kinase; JM_Cre_470): ATP + dTDP = ADP + Deoxy-TTP
- ModelSEED rxn34046 (dTDP Kinase; JM_Cre_472): ATP + dTDP = ADP + Deoxy-TTP
